N-succinyldiaminopimelate aminotransferase (Acetylornithine/succinyldiaminopimelate aminotransferase, argD, UniProt P18335)

Organism: Escherichia coli K-12
EC: 2.6.1.11; 2.6.1.17
Copies in the complex: 2

Reactions catalysed:
N-Succinyl-2-amino-6-ketopimelate + L-Glutamic acid => N-Succinyl-L,L-2,6-diaminopimelate + Oxoglutaric acid

Function:
Involved in transaminase activity. Involved in both the arginine and lysine biosynthetic pathways.